Curated chemical-gene interactions, Comparative Toxicogenomics Database
Organism: Mus musculus

Effects on cell and tissue processes:
- the compound affects antibiotic metabolic process, in Blood (PMID 28549670)
- the compound affects antibiotic metabolic process, in Kidney (PMID 28549670)
- [the compound affects antibiotic metabolic process] which results in decreased abundance of Vancomycin, in Blood (PMID 28549670)
- [the compound affects antibiotic metabolic process] which results in decreased abundance of Vancomycin, in Kidney (PMID 28549670)
- the compound inhibits the reaction [Vancomycin results in decreased creatinine metabolic process], in Serum (PMID 28549670)
- the compound inhibits the reaction [[Vancomycin results in decreased creatinine metabolic process] which results in increased abundance of Creatinine], in Serum (PMID 28549670)
- the compound inhibits the reaction [Vancomycin results in increased positive regulation of apoptotic process], in Kidney (PMID 28549670)
- the compound promotes the reaction [Vancomycin results in increased positive regulation of protein localization to plasma membrane], in Kidney Tubules, Proximal (PMID 28549670)
- the compound promotes the reaction [[Vancomycin results in increased positive regulation of protein localization to plasma membrane] which affects the localization of ABCB1 protein], in Kidney Tubules, Proximal (PMID 28549670)
- the compound results in increased protein localization to plasma membrane, in Kidney Tubules, Proximal (PMID 28549670)
- [the compound results in increased protein localization to plasma membrane] which affects the localization of ABCB1 protein, in Kidney Tubules, Proximal (PMID 28549670)
- the compound inhibits the reaction [Vancomycin results in decreased urate metabolic process], in Blood (PMID 28549670)
- the compound inhibits the reaction [[Vancomycin results in decreased urate metabolic process] which results in increased abundance of Urea], in Blood (PMID 28549670)

Compound: Cilastatin (MeSH D015377)
